RutR4 regulon
Pseudomonas syringae pv. tomato str. DC3000, RegPrecise 3

Biological process: Pyrimidine utilization
Effector: Uracil
Regulator family: TetR
Regulator locus tag: PSPTO1158
Regulog: RutR4 - Pseudomonadaceae
Regulator type: Transcription factor
Regulation mode: repressor
Size: 6 genes in 2 operons
Method: comparative genomics reconstruction; positions are relative to the first gene's start codon

Regulated operons:
- rutA-rutB-rutC-rutD-rutF. Site: TTCAGACCAAATGGTCTGCT at -68 (score 5.8). Genes: rutA (PSPTO1157): Pyrimidine oxygenase; rutB (PSPTO1156): Peroxyureidoacrylate / ureidoacrylate amido hydrolase; rutC (PSPTO1155): Aminoacrylate peracid reductase; rutD (PSPTO1154): Aminoacrylate hydrolase; rutF (PSPTO1153): Flavin reductase.
- rutR4. Site: AGCAGACCATTTGGTCTGAA at -214 (score 5.8). Genes: rutR4 (PSPTO1158): Transcriptional regulator RutR of pyrimidine catabolism, TetR family.
